Pathway: tricarboxylic acid cycle
Organism: Bacillus mycoides (strain KBAB4) (Bacillus weihenstephanensis)

Class: Carbohydrate metabolism

Sub-pathway: oxaloacetate from (S)-malate (quinone route)
Step 1 of 1: Probable malate:quinone oxidoreductase, gene mqo (BcerKBAB4_2768), UniProt A9VJG1, EC 1.1.5.4
  (S)-malate + a quinone = a quinol + oxaloacetate [RHEA:46012]
  Cofactors: FAD
  Evidence for the pathway: by sequence model

Sub-pathway: succinate from succinyl-CoA (ligase route)
Step 1 of 1: Succinate--CoA ligase [ADP-forming] subunit beta, gene sucC (BcerKBAB4_3659), UniProt A9VT74, EC 6.2.1.5
  succinyl-CoA + ADP + phosphate => succinate + ATP + CoA [RHEA:17661]
  succinyl-CoA + GDP + phosphate => GTP + succinate + CoA [RHEA:22120]
  Cofactors: Mg(2+)
  Evidence for the pathway: by sequence model
